OptFlux repository model iCyj826: superpathway of fatty acid biosynthesis II (plant)
Organism: an organism that the file does not name
1 reaction and 10 genes.
The model file names no subsystems; reactions are grouped by the subsystem or pathway that their identifiers have in BiGG, VMH, KEGG or MetaCyc, so a group may be only a fragment of its pathway.

reaction | equation | compartment | EC | gene rule | PMID
rxn09452: fatty-acid--CoA ligase (dodecanoate), peroxisomal | H+ + ATP + CoA + ddca => PPi + AMP + Lauroyl-CoA | cytosol | 6.2.1.3 | Cyan7822_0163 or Cyan7822_4842 or Cyan7822_5813 or Cyan7822_5861 or Cyan7822_5887 or Cyan7822_5889 or Cyan7822_5976 or Cyan7822_5977 or Cyan7822_5978 or Cyan7822_5886 | -

Genes: Cyan7822_0163, Cyan7822_4842, Cyan7822_5813, Cyan7822_5861, Cyan7822_5887, Cyan7822_5889, Cyan7822_5976, Cyan7822_5977, Cyan7822_5978, Cyan7822_5886